Mllt10 (MGI:MGI:1329038)
Organism: Mus musculus
Type: Gene Ontology causal activity model

Other statements:
- Mllt10 (located in nucleus) [PMID 15851025]
- Mllt10 (part of protein-containing complex) [PMID 15851025]